Type: protein
Organism: Homo sapiens

Curated causal relations that act on it:
- TFAP4 (Transcription factor AP-4) up-regulates the activity of [this protein] by binding.
  Evidence (PMID 19505873; Homo sapiens, HCT-116 cell): We also observed moderately increased recruitment of CTCF, HDAC1, and SP1 by the full-length AP-4 onto the WT DNA beads.

Regulated entity: NFIA
Identifier: Q12857
Protein name: Nuclear factor 1 A-type